Reaction: NADH + O2 + Guaiacol <-> NAD+ + H2O + Formaldehyde + Catechol (SABIO-RK)

Amycolatopsis sp.: With a cytochrome as acceptor (EC 1.14.14 1.6.2), gcoA (P0DPQ7), gcoB (P0DPQ8). Source: A promiscuous cytochrome P450 aromatic O-demethylase for lignin bioconversion (PMID 29950589).
  - NADH + O2 + Guaiacol => H2O + Formaldehyde + NAD+ + Catechol; rate law Michaelis-Menten; recombinant; 25 °C; kcat 6.8 ± 0.5 s^-1, concentration(NADH) 0.0003 M, kcat/Km(Guaiacol) 1.1e+05 ± 2e+04 M^-1 s^-1, concentration(Guaiacol) 5e-06 to 0.0003 M, concentration(unknown compound) 2e-07 M, Km(Guaiacol) 6e-05 ± 1e-05 M